Regulon: BioQ regulon
Species: Kocuria rhizophila DC2201
Database: RegPrecise 3
Biological process: Biotin biosynthesis
Effector: Biotin
Regulator family: TetR
Regulator locus tag: KRH_02430
Regulog: BioQ - Actinomycetales
Regulator type: Transcription factor
Regulation mode: repressor
Size: 5 genes in 2 operons
Method: comparative genomics reconstruction; positions are relative to the first gene's start codon

Regulated operons:
Operon bioQ
  Sites: CTTGAACATTGTTCAAT at -271 (score 5.6); ATTGAACGGTGTTCAGG at -253 (score 5.9)
  bioQ (KRH_02430): biotin repressor, TetR family
Operon bioB-bioA-bioF-bioD
  Sites: CCTGAACACCGTTCAAT at -26 (score 5.9); ATTGAACAATGTTCAAG at -8 (score 5.6)
  bioB (KRH_02440): biotin synthase
  bioA (KRH_02450): adenosylmethionine-8-amino-7-oxononanoate aminotransferase
  bioF (KRH_02460): 8-amino-7-oxononanoate synthase
  bioD (KRH_02470): dethiobiotin synthetase
